1,10-phenanthroline
Felis catus, Comparative Toxicogenomics Database, MeSH C025205

Interactions in context:
- 1,10-phenanthroline inhibits the reaction [Hydrogen Peroxide results in increased activity of MAPK1 protein] (PMID 15328380)
- 1,10-phenanthroline inhibits the reaction [Hydrogen Peroxide results in increased activity of MAPK3 protein] (PMID 15328380)
